Organism: Homo sapiens
Source: PhosphoSitePlus regulatory sites

Modified sites with a known effect (1):
- K10 sumoylation: WKITDNVkYEEDCED | process: transcription, inhibited | PMID 12072434

Protein: TFAP2C (transcription factor AP-2 gamma)
Protein type: DNA-binding; Motility/polarity/chemotaxis; Transcription factor
UniProt: Q92754
